linustatin bioactivation

Organisms with evidence: Manihot esculenta, Hevea brasiliensis
Source: MetaCyc

Identifier: PWY-7091
Pathway class: Cyanogenic Glucoside Degradation
Linked pathways: hydrogen cyanide -> cyanide detoxification I
Expected taxonomic range: Spermatophyta
Expected taxonomic range: Spermatophyta

Steps:
1. linustatin + H2O => linamarin + D-glucopyranose (EC 3.2.1.21; RXN-13602)
   enzyme: linustatinase (β-diglucosidase), gene not recorded (protein linustinase subunit II + linustinase subunit I); inhibited by D-glucono-1,5-lactone (competitive)
2. linamarin + H2O => 2-hydroxy-2-methylpropanenitrile + D-glucopyranose (EC 3.2.1.21; RXN-5341)
   enzyme: linamarase, gene not recorded; inhibited by iron(III) chloride, Fe3+
   enzyme: linamarase [Manihot esculenta], encoded by pLIN-GEN (O24524); inhibited by isopropyl-beta-D-thioglucopyranoside, N-bromoacetyl-beta-D-glucopyranosylamine (irreversible), p-nitrothiophenyl-beta-D-glucopyranoside (competitive), Hg2+, D-glucono-1,5-lactone; located in cell wall (sensu Viridiplantae)
   enzyme: linamarase (β-glucosidase), gene not recorded (protein linamarase subunit II + linamarase subunit I); inhibited by D-glucono-1,5-lactone (competitive)
   enzyme: linamarin β-glycosidase, gene not recorded (protein β-glucosidase)
3. linustatin + H2O => 2-hydroxy-2-methylpropanenitrile + gentiobiose (EC 3.2.1.-; RXN-13646)
   enzyme: linustatin β-diglucosidase, gene not recorded
4. 2-hydroxy-2-methylpropanenitrile => hydrogen cyanide + acetone (EC 4.1.2.46; ACETONE-CYANHYDRIN-LYASE-RXN)
   enzyme: acetone cyanohydrin lyase (cyanide forming), gene not recorded (protein (S)-hydroxynitrile lyase); activated by p-chloromercuribenzoate, mercuric chloride
   enzyme: acetone cyanohydrin lyase [Manihot esculenta], encoded by HNL (P52705)
   enzyme: acetone cyanohydrin lyase (cyanide forming), gene not recorded (protein (S)-hydroxynitrile lyase)
   enzyme: hydroxynitrilase [Hevea brasiliensis], encoded by HNL
   follows step 2

Genes (2): pLIN-GEN, HNL
